N-Acetylornithine (cpd00342) in ModelSEED biochemistry

formula C7H14N2O3, charge 0, mass 174.0; SMILES CC(=O)N[C@@H](CCC[NH3+])C(=O)[O-]; InChIKey JRLGPAXAGHMNOL-LURJTMIESA-N

Synonyms: (2S)-2-acetamido-5-ammoniopentanoate; (2S)-2-acetamido-5-azaniumylpentanoate; N-acetyl-L-ornithine; N2-acetyl-L-ornithine; N2-acetyl-ornithine; N(2)-acetyl-L-ornithine; N-alpha-acetylornithine; N2-Acetyl-L-ornithine

KEGG C00437; MetaCyc N-ALPHA-ACETYLORNITHINE; ChEBI 57805; BiGG acorn

Formed in:
- ATP + NADPH + Acetyl-CoA + 2 L-Glutamate <=> NADP + ADP + Phosphate + CoA + 2-Oxoglutarate + N-Acetylornithine (rxn33986, EC 1.2.1.38, 2.3.1.1)
- N-Acetylornithine [inside] <=> N-Acetylornithine [outside] (rxn34142)
Consumed in:
- H2O + N-Acetylornithine <=> Acetate + Ornithine (rxn00469, EC 3.5.1.14, 3.5.1.16)
- L-Glutamate + N-Acetylornithine <=> Ornithine + N-Acetyl-L-glutamate (rxn01636, EC 2.3.1.35)
- 2-Oxoglutarate + N-Acetylornithine <=> L-Glutamate + 2-Acetamido-5-oxopentanoate (rxn01637, EC 2.6.1.11)
- Carbamoylphosphate + N-Acetylornithine <=> Phosphate + H+ + N-Acetyl-L-citrulline (rxn05012, EC 2.1.3.9)
- H2O + N-Acetylornithine <=> Acetate + Ornithine (rxn29983, EC 3.5.1.16)
- L-Glutamate + N-Acetylornithine <=> N-Acetyl-L-glutamate + Ornithine (rxn30081)